T-2 toxin biosynthesis

Organisms with evidence: Fusarium sporotrichioides
Source: MetaCyc
The source copy stores no step order; order and directions below are inferred from shared metabolites.

Identifier: PWY-7730
Pathway class: Tricothecene Biosynthesis
Part of: superpathway of trichothecene biosynthesis
Expected taxonomic range: Fungi

Reactions in order:
1. calonectrin + a reduced [NADPH-hemoprotein reductase] + oxygen => 3,15-diacetoxyscirpenol + an oxidized [NADPH-hemoprotein reductase] + H2O (EC 1.14.14.-; RXN-17038)
   enzyme: calonectrin 4-hydroxylase [Fusarium sporotrichioides], encoded by Tri13 (Q9C1I4)
2. 3,15-diacetoxyscirpenol + acetyl-CoA => 3,4,15-triacetoxyscirpenol + coenzyme A (EC 2.3.1.-; RXN-17039)
   enzyme: 3,15-diacetylscirpenol 4-acetyltransferase [Fusarium sporotrichioides], encoded by Tri7 (Q9C1B8)
3. 3,4,15-triacetoxyscirpenol + a reduced [NADPH-hemoprotein reductase] + oxygen => 3-acetylneosolaniol + an oxidized [NADPH-hemoprotein reductase] + H2O (EC 1.14.14.-; RXN-17040)
   enzyme: 3,4,15-triacetoxyscirpenol 8-hydroxylase [Fusarium sporotrichioides], encoded by Tri1 (Q8J127)
4. 3-acetylneosolaniol + isovaleryl-CoA => 3-acetyl T-2 toxin + coenzyme A (EC 2.3.1.-; RXN-17041)
   enzyme: 3-acetylneosolaniol 8-isovaleryltransferase [Fusarium sporotrichioides], encoded by Tri16 (Q86Z65)
5. 3-acetyl T-2 toxin + H2O => T-2 toxin + acetate + H+ (EC 3.1.1.-; RXN-17042)
   enzyme: 3-acetyl T-2 toxin C-3 esterase [Fusarium sporotrichioides], encoded by Tri8 (O94088)

Genes (5): Tri13, Tri7, Tri1, Tri16, Tri8
